Type: protein
Organism: Homo sapiens

Curated causal relations that act on it:
1. CRYAB (Alpha-crystallin B chain) up-regulates the activity of [this protein] by binding.
  Evidence (PMID 20621668; in vitro): Human gamma-crystallins are long-lived, unusually stable proteins of the eye lens exhibiting duplicated, double Greek key domains. The lens also contains high concentrations of the small heat shock chaperone alpha-crystallin, which suppresses aggregation of model substrates in vitro. Mature-onset cataract is believed to represent an aggregated state of partially unfolded and covalently damaged crystallins. The alphaB-crystallin oligomers formed long-lived stable complexes with their gammaD-crystallin substrates. These in vitro results provide support for protein unfolding/protein aggregation models for cataract, with alpha-crystallin suppressing aggregation of damaged or unfolded proteins through early adulthood but becoming saturated with advancing age.

Regulated entity: CRYGS
Identifier: P22914
Protein name: Gamma-crystallin S